Organism: Homo sapiens

Complexes listed under this subunit:
- [this subunit] x4 [PDB; PDB:5ddm, PDB:9ewc, PDB:5cp2, PDB:5iio, PDB:4k4g, PDB:4xq8, PDB:2gws, PDB:3c5g]

Subunit: POLL